Reaction: H(+) (MNXM1) [side 1] + ADP (MNXM40333) [side 1] + 7alpha-hydroxycholest-4-en-3-one (MNXM730346) [side 2] + phosphate (MNXM9) [side 1] = ATP (MNXM3) [side 1] + 7alpha-hydroxycholest-4-en-3-one (MNXM730346) [side 1] + H2O (WATER) [side 1]
Mass and charge balanced. Transport between compartments.
Compounds:
- H(+) (MNXM1; mnx:PROTON), H, charge 1, SMILES [H+]
- ADP (MNXM40333; chebi:456216), C10H12N5O10P2, charge -3, SMILES NC1=NC=NC2=C1N=CN2[C@@H]1O[C@H](COP(=O)([O-])OP(=O)([O-])[O-])[C@@H](O)[C@H]1O
- 7alpha-hydroxycholest-4-en-3-one (MNXM730346; chebi:17899), C27H44O2, charge 0, SMILES CC(C)CCC[C@@H](C)[C@H]1CC[C@H]2[C@@H]3[C@H](O)CC4=CC(=O)CC[C@]4(C)[C@H]3CC[C@]12C
- phosphate (MNXM9; chebi:43474), HO4P, charge -2, SMILES [H]OP(=O)([O-])[O-]
- ATP (MNXM3; chebi:30616), C10H12N5O13P3, charge -4, SMILES NC1=NC=NC2=C1N=CN2[C@@H]1O[C@H](COP(=O)([O-])OP(=O)([O-])OP(=O)([O-])[O-])[C@@H](O)[C@H]1O
- H2O (WATER; mnx:WATER), H2O, charge 0, SMILES [H]O[H]

The same reaction in each source database:
- BiGG: ADP C10H12N5O10P2 [cytosol] + H+ [cytosol] + Phosphate [cytosol] + 7alpha-Hydroxycholest-4-en-3-one [extracellular] = ATP C10H12N5O13P3 [cytosol] + H2O H2O [cytosol] + 7alpha-Hydroxycholest-4-en-3-one [cytosol]
- BiGG: H+ [endoplasmic reticulum] + Phosphate [endoplasmic reticulum] + 7alpha-Hydroxycholest-4-en-3-one [cytosol] + ADP C10H12N5O10P2 [endoplasmic reticulum] = H2O H2O [endoplasmic reticulum] + ATP C10H12N5O13P3 [endoplasmic reticulum] + 7alpha-Hydroxycholest-4-en-3-one [endoplasmic reticulum]
- VMH: Water [cytosol] + ATP [cytosol] + 7alpha-hydroxycholest-4-en-3-one [cytosol] => h [cytosol] + ADP [cytosol] + hydrogenphosphate [cytosol] + 7alpha-hydroxycholest-4-en-3-one [extracellular]
- VMH: Water [endoplasmic reticulum] + ATP [endoplasmic reticulum] + 7alpha-hydroxycholest-4-en-3-one [endoplasmic reticulum] => 7alpha-hydroxycholest-4-en-3-one [cytosol] + ADP [endoplasmic reticulum] + h [endoplasmic reticulum] + hydrogenphosphate [endoplasmic reticulum]

Names: Transport of 7Alpha-Hydroxycholest-4-En-3-One, Active Transport; Active transport

Source identifiers: BiGG XOL7AONEATP, BiGG r1024, VMH XOL7AONEATP, VMH r1024
MetaNetX MNXR105427
